Lipid IV(A) biosynthesis in Leptospira borgpetersenii serovar Hardjo-bovis (strain JB197)

Class: Glycolipid biosynthesis

Sub-pathway: lipid IV(A) from (3R)-3-hydroxytetradecanoyl-[acyl-carrier-protein] and UDP-N-acetyl-alpha-D-glucosamine
Step 2 of 6: UDP-3-O-acyl-N-acetylglucosamine deacetylase, gene lpxC (LBJ_1315), UniProt Q04T70, EC 3.5.1.108
  a UDP-3-O-[(3R)-3-hydroxyacyl]-N-acetyl-alpha-D-glucosamine + H2O = a UDP-3-O-[(3R)-3-hydroxyacyl]-alpha-D-glucosamine + acetate [RHEA:67816]
  Cofactors: Zn(2+)
  Evidence for the pathway: by sequence model
